EC 3.4.11.10: bacterial leucyl aminopeptidase (BRENDA) (part 3 of 5)
Reaction: Release of an N-terminal amino acid, preferentially leucine, but not glutamic or aspartic acids.

Protein in Escherichia coli: studied in [Dick 1970, Jankiewicz 2003, Straeter 2004, Bhosale 2010]; gene xerB [Colloms 2004]
Reaction and mechanism in Escherichia coli: Release of an N-terminal amino acid, preferentially leucine, but not glutamic or aspartic acids. (catalytic mechanism) [Straeter 2004]; Release of an N-terminal amino acid, preferentially leucine, but not glutamic or aspartic acids. (Glu354 is essential for Zn2+-binding and catalytic activity, Arg356 is involved in catalysis acting as a general base that accepts a proton and activates the water nucleophile, other active site residues are Lys270, Glu354, ASp352, Lys282, Asp275, and Asp293, mechanism) [Colloms 2004]
Natural substrates and products in Escherichia coli: aminopeptidases are involved in peptides processing and degradation, and are important in uptake of nutrients, regulation, overview [Jankiewicz 2003]; PepA acts as DNA-binding protein in Xer site-specific DNA recombination serving as accessory protein [Straeter 2004]; Cys-Gly + H2O -> Cys + Gly (glutathione-derived substrate, PepA is involved in the cysteine salvage pathway) [Colloms 2004]; biological functions overview, the enzyme functions in the final steps of protein turnover during starvation and in degradation of abnormal proteins, the enzyme binds DNA and is active in both transcriptional regulation and site-specific recombination, and is involved in regulation of the carAB operon [Colloms 2004]
Substrates and products in Escherichia coli: the enzyme shows broad substrate specificity preferring N-terminal Leu or Met and Phe, but is not able to hydrolyse peptide substrates bonds with formed by acidic amino acids in the P1 position or proline in the P1 or P1' position [Jankiewicz 2003]; L-Leu-4-nitroanilide + H2O -> L-Leu + 4-nitroaniline [Straeter 2004]; PepA binds DNA probably along the large groove that runs from the lower trimer face across the twofold molecular axis to the upper trimer face [Straeter 2004]; Cys-Gly + H2O -> Cys + Gly [Colloms 2004]; L-Leu-4-nitroanilide + H2O -> L-Leu + 4-nitroaniline (preferably with Mn2+) [Colloms 2004]; L-Pro-4-nitroanilide + H2O -> L-Pro + 4-nitroaniline [Colloms 2004]; broad-range specificity, the enzyme binds DNA and is active in both transcriptional regulation and site-specific recombination, the enzyme prefers tripeptide substrates with N-terminal leucyl- or methionyl-residues, dipeptides or C3-C6 peptides are also cleaved but more slowly, no activity with albomycin [Colloms 2004]; casein + H2O -> ? (assay at pH 8.0, 37°C) [Bhosale 2010]; Gly-7-amido-4-methylcoumarin + H2O -> 7-amino-4-methylcoumarin + L-Gly (assay at pH 8.0, 37°C) [Bhosale 2010]; L-Ala-L-Ala-L-Phe-7-amido-4-methylcoumarin + H2O -> 7-amino-4-methylcoumarin + L-Ala-L-Ala-L-Phe (assay at pH 8.0, 37°C) [Bhosale 2010]; L-Asp-7-amido-4-methylcoumarin + H2O -> 7-amino-4-methylcoumarin + L-Asp (assay at pH 8.0, 37°C) [Bhosale 2010]; L-Gln-7-amido-4-methylcoumarin + H2O -> 7-amino-4-methylcoumarin + L-Gln (assay at pH 8.0, 37°C) [Bhosale 2010]; L-Leu-7-amido-4-methylcoumarin + H2O -> 7-amino-4-methylcoumarin + L-Leu (assay at pH 8.0, 37°C) [Bhosale 2010]; L-Lys-4-nitroanilide + H2O -> 4-nitroaniline + L-Lys (assay at pH 8.0, 37°C) [Bhosale 2010]; L-Met-7-amido-4-methylcoumarin + H2O -> 7-amino-4-methylcoumarin + L-Met (assay at pH 8.0, 37°C) [Bhosale 2010]; L-Pro-7-amido-4-methylcoumarin + H2O -> 7-amino-4-methylcoumarin + L-Pro (assay at pH 8.0, 37°C) [Bhosale 2010]; L-Thr-7-amido-4-methylcoumarin + H2O -> 7-amino-4-methylcoumarin + L-Thr (assay at pH 8.0, 37°C) [Bhosale 2010]; L-Trp-7-amido-4-methylcoumarin + H2O -> 7-amino-4-methylcoumarin + L-Trp (assay at pH 8.0, 37°C) [Bhosale 2010]; L-Tyr-7-amido-4-methylcoumarin + H2O -> 7-amino-4-methylcoumarin + L-Tyr (assay at pH 8.0, 37°C) [Bhosale 2010]; oxidized insulin B chain + H2O -> ? (assay at pH 8.0, 37°C) [Bhosale 2010]
Metals and ions in Escherichia coli: metallopeptidase, the kind of bound metal ion determines the substrate specificity [Jankiewicz 2003]; Zn2+ (metallopeptidase, dimetal site structure, overview) [Straeter 2004]; Cd2+ (metallopeptidase, prefers Mn2+ or Mg2+, lower activity with Ni2+, Co2+, or Cd2+) [Colloms 2004]; Co2+ (metallopeptidase, prefers Mn2+ or Mg2+, lower activity with Ni2+, Co2+, or Cd2+) [Colloms 2004]; Mg2+ (metallopeptidase, prefers Mn2+ or Mg2+, lower activity with Ni2+, Co2+, or Cd2+, binds at the active site) [Colloms 2004]; Mn2+ (metallopeptidase, prefers Mn2+ or Mg2+, lower activity with Ni2+, Co2+, or Cd2+, binds at the active site) [Colloms 2004]; Ni2+ (metallopeptidase, prefers Mn2+ or Mg2+, lower activity with Ni2+, Co2+, or Cd2+) [Colloms 2004]; Zn2+ (2 ions bound per enzyme molecule, binding to Glu354) [Colloms 2004]
Activators (+) in Escherichia coli: 2-mercaptoethanol (activates, 30% activation at 17 mM) [Dick 1970]; dithiothreitol (activates, 23% activation at 0.021 mM, inhibition above) [Dick 1970]; bicarbonate (activates) [Straeter 2004]
Inhibitors (-) in Escherichia coli: dithiothreitol (54% inhibition at 5 mM) [Dick 1970]; Propylene glycol [Dick 1970]; 1,10-phenanthroline [Bhosale 2010]; bestatin [Bhosale 2010]; pepstatin [Bhosale 2010]
KM in Escherichia coli: 0.14 mM for Gly-7-amido-4-methylcoumarin (pH 8.0, 37°C) [Bhosale 2010]; 0.18 mM for L-Leu-7-amido-4-methylcoumarin (pH 8.0, 37°C) [Bhosale 2010]; 0.22 mM for L-Lys-4-nitroanilide (pH 8.0, 37°C) [Bhosale 2010]; 0.24 mM for L-Met-7-amido-4-methylcoumarin (pH 8.0, 37°C) [Bhosale 2010]; 0.26 mM for L-Ala-L-Ala-L-Phe-7-amido-4-methylcoumarin (pH 8.0, 37°C) [Bhosale 2010]
kcat in Escherichia coli: 10 s-1 for L-Ala-L-Ala-L-Phe-7-amido-4-methylcoumarin (pH 8.0, 37°C) [Bhosale 2010]; 11 s-1 for Gly-7-amido-4-methylcoumarin (pH 8.0, 37°C) [Bhosale 2010]; 17 s-1 for L-Leu-7-amido-4-methylcoumarin (pH 8.0, 37°C) [Bhosale 2010]; 17.7 s-1 for L-Lys-4-nitroanilide (pH 8.0, 37°C) [Bhosale 2010]; 20 s-1 for L-Met-7-amido-4-methylcoumarin (pH 8.0, 37°C) [Bhosale 2010]
kcat/KM in Escherichia coli: 34 mM-1 s-1 for L-Ala-L-Ala-L-Phe-7-amido-4-methylcoumarin (pH 8.0, 37°C) [Bhosale 2010]; 68 mM-1 s-1 for Gly-7-amido-4-methylcoumarin (pH 8.0, 37°C) [Bhosale 2010]; 81 mM-1 s-1 for L-Met-7-amido-4-methylcoumarin (pH 8.0, 37°C) [Bhosale 2010]; 82 mM-1 s-1 for L-Lys-4-nitroanilide (pH 8.0, 37°C) [Bhosale 2010]; 91 mM-1 s-1 for L-Leu-7-amido-4-methylcoumarin (pH 8.0, 37°C) [Bhosale 2010]
Specific activity in Escherichia coli: 105 µmol/min/mg [Dick 1970]; 1.67 µmol/min/mg (value about, substrate L-Ala-L-Ala-L-Phe-7-amido-4-methylcoumarin) [Bhosale 2010]; 1.67 µmol/min/mg (value about, substrate L-Asp-7-amido-4-methylcoumarin) [Bhosale 2010]; 1.67 µmol/min/mg (value about, substrate L-Gln-7-amido-4-methylcoumarin) [Bhosale 2010]; 1.67 µmol/min/mg (value about, substrate L-Thr-7-amido-4-methylcoumarin) [Bhosale 2010]; 1.67 µmol/min/mg (value about, substrate L-Trp-7-amido-4-methylcoumarin) [Bhosale 2010]; 4.17 µmol/min/mg (value about, substrate L-Pro-7-amido-4-methylcoumarin) [Bhosale 2010]; 8.3 µmol/min/mg (value about, substrate L-Tyr-7-amido-4-methylcoumarin) [Bhosale 2010]; 25 µmol/min/mg (value about, substrate Gly-7-amido-4-methylcoumarin) [Bhosale 2010]; 33.3 µmol/min/mg (value about, substrate L-Leu-7-amido-4-methylcoumarin) [Bhosale 2010]; 33.3 µmol/min/mg (value about, substrate L-Lys-4-nitroanilide) [Bhosale 2010]; 33.3 µmol/min/mg (value about, substrate L-Met-7-amido-4-methylcoumarin) [Bhosale 2010]
Localisation in Escherichia coli: ribosome [Dick 1970]; intracellular [Jankiewicz 2003]
Variants in Escherichia coli: E354A (site-directed mutagenesis, inactive mutant) [Colloms 2004]
Subunits in Escherichia coli: polymer, but probably only due to artificial aggregation [Dick 1970]; hexamer (6 * 55000) [Jankiewicz 2003]; hexamer (lens enzyme three-dimensional structure and protein fold, overview) [Straeter 2004]; hexamer (6 * 54879, structure analysis and sequence calculation, three-dimensional structure modelling with C-terminal catalytic domain) [Colloms 2004]; hexamer [Bhosale 2010]
Molecular weight in Escherichia coli: 60000 Da (gel filtration, monomeric form) [Dick 1970]; 55000 Da (6 * 55000) [Jankiewicz 2003]; 54879 Da (6 * 54879, structure analysis and sequence calculation, three-dimensional structure modelling with C-terminal catalytic domain) [Colloms 2004]; 323000 Da (PepA in solution) [Colloms 2004]; 340000 Da (SDS-PAGE) [Bhosale 2010]
pH optimum in Escherichia coli: 8 (assay at) [Bhosale 2010]
Temperature optimum in Escherichia coli: 37 °C (assay at) [Bhosale 2010]
Thermal stability in Escherichia coli: 70 °C (presence of free SH-groups required) [Dick 1970]; the enzyme is heat-stable [Colloms 2004]; 61 °C (melting temperature) [Bhosale 2010]
Storage in Escherichia coli: -10°C, 0.25 M phosphate buffer, pH 6.9, 0.1 mM Mg2+ 30% propylene glycol, several months, no loss of activity [Dick 1970]
Crystal structure in Escherichia coli: crystallization at pH 8.0 of enzyme in high salt Tris buffer against low salt concentration, X-ray diffraction crystal structure determination and analysis at 2.5 A resolution [Straeter 2004]; purified PepA, X-ray diffraction structure determination and analysis at 2.5 A resolution [Colloms 2004]
Cloning in Escherichia coli: overexpression [Colloms 2004]; overexpression in Escherichia coli [Bhosale 2010]
Purification in Escherichia coli: 2 procedures [Dick 1970]; native enzyme from crude cell extract, and recombinant enzyme from overexpressing cells, by anion exchange and hydrophobic interaction chromatography, and gel filtration [Colloms 2004]; heat denaturation, ammonium precipitation and DEAE-cellulose chromatography [Bhosale 2010]
Names used in Escherichia coli: aminopeptidase A [Jankiewicz 2003]; bacterial leucine aminopeptidase [Jankiewicz 2003]; PepA [Jankiewicz 2003, Straeter 2004, Colloms 2004, Bhosale 2010]; LAP [Straeter 2004]; leucine aminopeptidase [Straeter 2004]; the enzyme belongs to the peptidase family M17 [Straeter 2004]; aminopeptidase A (bacteria) [Colloms 2004]; Peptidase A [Bhosale 2010]

Protein in Bacillus subtilis: studied in [Reiland 2004, Xi 2015a]; ywaD (P25152) (ywad gene) [Fundoiano-Hershcovitz 2005]; ywaD (P25152) [Kishor 2015]; pepA (O32106) [Xi 2015b]
Substrates and products in Bacillus subtilis: L-Leu-4-nitroanilide + H2O -> L-Leu + 4-nitroaniline [Reiland 2004, Fundoiano-Hershcovitz 2005]; the enzyme prefers large and hydrophobic amino acids in peptide and protein substrates [Reiland 2004]; L-Ala-4-nitroanilide + H2O -> L-Ala + 4-nitroaniline (low activity) [Fundoiano-Hershcovitz 2005]; L-Arg-4-nitroanilide + H2O -> L-Arg + 4-nitroaniline (best substrate) [Fundoiano-Hershcovitz 2005]; L-Lys-4-nitroanilide + H2O -> L-Lys + 4-nitroaniline [Fundoiano-Hershcovitz 2005]; L-Val-4-nitroanilide + H2O -> L-Val + 4-nitroaniline (low activity) [Fundoiano-Hershcovitz 2005]; substrate specificity, 4-nitroanilides of Gly, Glu, Asp, Phe, Pro, and Ala-Pro are poor substrates, overview [Fundoiano-Hershcovitz 2005]; leucine-4-nitroaniline + H2O -> ? (enzyme also shows activity towards Arg-4-nitroaniline, Lys-4-nitroaniline and Met-4-nitroaniline) [Xi 2015a]; sequences and masses of peptides of different length, which are generated by the recombinant BsuAP aminopeptidase from the peptide substrate, GFP B, overview. The GFP B peptide is 14 residues long and the enzyme progressively truncates the peptide by one amino acid residue from its N-terminus. BsuAP has N-terminal de-blocking capability [Kishor 2015]; Arg-4-nitroanilide + H2O -> Arg + 4-nitroaniline (74.5% activity compared to Leu-4-nitroanilide) [Xi 2015b]; Leu-4-nitroanilide + H2O -> Leu + 4-nitroaniline [Xi 2015b]; Lys-4-nitroanilide + H2O -> Lys + 4-nitroaniline (20% activity compared to Leu-4-nitroanilide) [Xi 2015b]; Met-4-nitroanilide + H2O -> Met + 4-nitroaniline (8.2% activity compared to Leu-4-nitroanilide) [Xi 2015b]; no activity is determined by using His-4-nitroanilide, Ile-4-nitroanilide, Ala-4-nitroanilide, Phe-4-nitroanilide, and Val-4-nitroanilide as substrates [Xi 2015b]
Metals and ions in Bacillus subtilis: Zn2+ (dinuclear zinc active center) [Reiland 2004]; Zn2+ (zinc-metalloaminopeptidase, 2 Zn2+ per enzyme molecule) [Fundoiano-Hershcovitz 2005]; Ca2+ (inhibits activity) [Xi 2015a]; Ca2+ (weakly inhibits activity) [Xi 2015a]; Co2+ (enhances activity) [Xi 2015a]; Cu2+ (weakly inhibits activity) [Xi 2015a]; Ni2+ (inhibits activity) [Xi 2015a]; Co2+ (activates to 228% activity at 0.1 mM) [Xi 2015b]
Inhibitors (-) in Bacillus subtilis: 1,10-phenanthroline (complete inhibition, reversible by Zn2+) [Fundoiano-Hershcovitz 2005]; DL-dithiothreitol [Xi 2015a]; EDTA [Xi 2015a]; 2-mercaptoethanol (strong inhibition) [Xi 2015b]; Ca2+ (68.4% inhibition at 1 mM) [Xi 2015b]; Cu2+ (slight inhibition at 1 mM) [Xi 2015b]; DTT (complete inhibition at 1 mM, 50°C, 1 h) [Xi 2015b]; EDTA (complete inhibition at 1 mM, 50°C, 1 h, the activity can be restored by Co2+ and partially by Zn2+) [Xi 2015b]; Mg2+ (slight inhibition at 1 mM) [Xi 2015b]; Mn2+ (slight inhibition at 1 mM) [Xi 2015b]; Ni2+ (92.5% inhibition at 1 mM) [Xi 2015b]; PMSF (slight inhibition) [Xi 2015b]; Zn2+ (slight inhibition at 1 mM) [Xi 2015b]
KM in Bacillus subtilis: kinetics [Fundoiano-Hershcovitz 2005]; 0.6 mM for L-Arg-4-nitroanilide (pH 8.0, 30°C) [Fundoiano-Hershcovitz 2005]; 0.85 mM for L-Lys-4-nitroanilide (pH 8.0, 30°C) [Fundoiano-Hershcovitz 2005]; 3.6 mM for L-Leu-4-nitroanilide (pH 8.0, 30°C) [Fundoiano-Hershcovitz 2005]; 10 mM for L-Ala-4-nitroanilide (pH 8.0, 30°C) [Fundoiano-Hershcovitz 2005]; 19 mM for L-Val-4-nitroanilide (pH 8.0, 30°C) [Fundoiano-Hershcovitz 2005]; 0.97 mM for leucine-4-nitroaniline (pH 8.5, 60°C) [Xi 2015a]; 0.97 mM for Leu-4-nitroanilide (pH 8.5, 50°C, recombinant enzyme) [Xi 2015b]
kcat in Bacillus subtilis: 0.37 s-1 for L-Ala-4-nitroanilide (pH 8.0, 30°C) [Fundoiano-Hershcovitz 2005]; 0.43 s-1 for L-Val-4-nitroanilide (pH 8.0, 30°C) [Fundoiano-Hershcovitz 2005]; 10 s-1 for L-Lys-4-nitroanilide (pH 8.0, 30°C) [Fundoiano-Hershcovitz 2005]; 34 s-1 for L-Arg-4-nitroanilide (pH 8.0, 30°C) [Fundoiano-Hershcovitz 2005]; 55 s-1 for L-Leu-4-nitroanilide (pH 8.0, 30°C) [Fundoiano-Hershcovitz 2005]
Specific activity in Bacillus subtilis: 64 µmol/min/mg (purified recombinant enzyme) [Fundoiano-Hershcovitz 2005]; 132.5 µmol/min/mg (purified native enzyme, pH 8.5, 50°C, substrate Leu-4-nitroanilide) [Xi 2015b]; 240.48 µmol/min/mg (purified recombinant enzyme, pH 8.5, 50°C, substrate Leu-4-nitroanilide) [Xi 2015b]
Localisation in Bacillus subtilis: extracellular [Reiland 2004]
Post-translational modification in Bacillus subtilis: glycoprotein (enzyme contains three potential glycosylation sites) [Xi 2015a]; glycoprotein (the sequence analysis of aminopeptidase indicates three potential N-glycosylation sites, the N-glycosylation of the aminopeptidase leads to higher thermostability and catalytic efficiency. Secondary structure of recombinant BSAP is analyzed by CD spectroscopy and compared with that of wild-type BSAP revealing that the effect of glycosylation on secondary structure is negligible) [Xi 2015b]
Subunits in Bacillus subtilis: monomer (1 * 46425, sequence calculation) [Reiland 2004]; three-dimensional structure analysis [Reiland 2004]
Molecular weight in Bacillus subtilis: 46425 Da (1 * 46425, sequence calculation) [Reiland 2004]; 50000 Da (SDS-PAGE) [Xi 2015a]
pH optimum in Bacillus subtilis: 8-9 [Reiland 2004]; 8.4 [Fundoiano-Hershcovitz 2005]; 8.5 (recombinant protein) [Xi 2015a]; 8.5 (recombinant enzyme) [Xi 2015b]
Temperature optimum in Bacillus subtilis: 30 °C (assay at) [Fundoiano-Hershcovitz 2005]; 60 °C (recombinant protein) [Xi 2015a]; 70 °C (the enzyme BsuAP is not just thermostable but also thermophilic in character and activity) [Kishor 2015]; 60 °C (recombinant enzyme) [Xi 2015b]
pH stability in Bacillus subtilis: 8-9 (recombinant protein) [Xi 2015a]; 8-9 (purified recombinant enzyme, the enzyme retains more than 90% activity after incubation at pH 9.0 for 1 h) [Xi 2015b]
Thermal stability in Bacillus subtilis: 80 °C (20 min, purified recombinant enzyme, stable) [Reiland 2004, Fundoiano-Hershcovitz 2005]; 30-60 °C (recombinant protein) [Xi 2015a]; 30-70 °C (purified recombinant enzyme, stable at 30-60°C. The enzyme retains 63.5% activity after incubation at 70°C for 1 h, and 75% activity after 3 h at 30-60°C) [Xi 2015b]
Crystal structure in Bacillus subtilis: purified recombinant enzyme with or without Zn2+, hanging drop vapour diffusion method, method screening, 0.006 ml protein solution against 1 ml reservoir solution, which contains2.0-2.5 M ammonium sulfate, 14-60 days, X-ray diffraction structure determination and analysis at 2.2-2.5 A resolution, multiwavelength anomalous diffraction [Reiland 2004]
Cloning in Bacillus subtilis: overexpression in Escherichia coli [Reiland 2004]; gene ywad, overexpression in Escherichia coli [Fundoiano-Hershcovitz 2005]; expressed in Pichia pastoris [Xi 2015a]; recombinant expression in Pichia pastoris strain GS115, the enzyme is secreted, the recombinant enzyme level is 7.1 times that of wild-type Bacillus subtilis strain Zj016, subcloning in Escherichia coli strain JM109 [Xi 2015b]
Purification in Bacillus subtilis: recombinant enzyme from Escherichia coli by ion exchange chromatography [Reiland 2004]; recombinant enzyme 5fold from Escherichia coli by ion exchange chromatography [Fundoiano-Hershcovitz 2005]; using ion-exchange chromatography, ultrafiltration and gel filtration [Xi 2015a]; recombinant extracellular enzyme 8.4fold from Pichia pastoris strain GS115 culture supernatant by dialysis, anion exchange chromatography, ultrafiltration, and gel filtration [Xi 2015b]
Application in Bacillus subtilis: analysis (evaluation of a single-stage MS-based technique for amino acid sequencing involving partial, heterogenous digestion of a peptide by a processive, non-specific, thermotropic Bacillus subtilis-derived aminopeptidase (BsuAP), which allows single-shot sequencing to be carried out through simultaneous accumulation, and detection of subpopulations of peptides of progressively reducing length) [Kishor 2015]
Names used in Bacillus subtilis: BSAP [Reiland 2004, Fundoiano-Hershcovitz 2005, Xi 2015b]; extracellular aminopeptidase [Reiland 2004]; double-zinc aminopeptidase [Fundoiano-Hershcovitz 2005]; leucine aminopeptidase [Xi 2015a, Xi 2015b]; Bsu aminopeptidase [Kishor 2015]; BsuAP [Kishor 2015]; ywaD [Kishor 2015]; see also EC 3.4.11.1 [Xi 2015b]

Protein in Fasciola hepatica: LAP preferentially localizes inside the epithelial cells that line the alimentary tract of the adult worm [Acosta 2008]
Substrates and products in Fasciola hepatica: Gly-7-amido-4-methylcoumarin + H2O -> Gly + 7-amino-4-methylcoumarin (very weak activity) [Acosta 2008]; L-Ala-7-amido-4-methylcoumarin + H2O -> L-Ala + 7-amino-4-methylcoumarin [Acosta 2008]; L-Arg-7-amido-4-methylcoumarin + H2O -> L-Arg + 7-amino-4-methylcoumarin [Acosta 2008]; L-Asp-7-amido-4-methylcoumarin + H2O -> L-Asp + 7-amino-4-methylcoumarin (very weak activity) [Acosta 2008]; L-Cys-7-amido-4-methylcoumarin + H2O -> L-Cys + 7-amino-4-methylcoumarin [Acosta 2008]; L-Glu-7-amido-4-methylcoumarin + H2O -> L-Glu + 7-amino-4-methylcoumarin (very weak activity) [Acosta 2008]; L-Ile-7-amido-4-methylcoumarin + H2O -> L-Ile + 7-amino-4-methylcoumarin [Acosta 2008]; L-Leu-7-amido-4-methylcoumarin + H2O -> L-Leu + 7-amino-4-methylcoumarin (preferred substrate) [Acosta 2008]; L-Met-7-amido-4-methylcoumarin + H2O -> L-Met + 7-amino-4-methylcoumarin [Acosta 2008]; L-Phe-7-amido-4-methylcoumarin + H2O -> L-Phe + 7-amino-4-methylcoumarin [Acosta 2008]; L-Pro-7-amido-4-methylcoumarin + H2O -> L-Pro + 7-amino-4-methylcoumarin [Acosta 2008]; L-Ser-7-amido-4-methylcoumarin + H2O -> L-Ser + 7-amino-4-methylcoumarin [Acosta 2008]; L-Thr-7-amido-4-methylcoumarin + H2O -> L-Thr + 7-amino-4-methylcoumarin [Acosta 2008]; L-Tyr-7-amido-4-methylcoumarin + H2O -> L-Tyr + 7-amino-4-methylcoumarin [Acosta 2008]; L-Val-7-amido-4-methylcoumarin + H2O -> L-Val + 7-amino-4-methylcoumarin (very weak activity) [Acosta 2008]
Metals and ions in Fasciola hepatica: Co2+ (CoCl2 at 1mM increases the specific activity 18fold) [Acosta 2008]; Mg2+ (MgCl2 shows an optimal concentration at 10 mM that increases specific activity by 12fold) [Acosta 2008]; Mn2+ (recombinant LAP activity is progressively activated by MnCl2 (0.001-10 mM) with an optimum at 1 mM, yielding a 43fold increase) [Acosta 2008]; no relevant stimulatory effect with NiCl2, FeSO4 and CuSO4 [Acosta 2008]; Zn2+ (ZnCl2 modestly affects the enzymatic activity) [Acosta 2008]
Inhibitors (-) in Fasciola hepatica: 1,10-phenanthroline (the recombinant enzyme shows 18.8% relative activity in the presence of 1 mM 1,10-phenanthroline on hydrolysis of L-Leu-7-amido-4-methylcoumarin) [Acosta 2008]; Aprotinin (the recombinant enzyme shows 58.9% relative activity in the presence of 0.001 mM aprotinin on hydrolysis of L-Leu-7-amido-4-methylcoumarin) [Acosta 2008]; bestatin (strongly inhibited by bestatin, 20.5% relative activity in the presence of bestatin) [Acosta 2008]; Ca2+ (44% relative activity at 10 mM Ca2+) [Acosta 2008]; dithiothreitol (the recombinant enzyme shows 20.5% relative activity in the presence of 5 mM dithiothreitol on hydrolysis of L-Leu-7-amido-4-methylcoumarin) [Acosta 2008]; E-64 (the recombinant enzyme shows 43% relative activity in the presence of 0.005 mM E-64 on hydrolysis of L-Leu-7-amido-4-methylcoumarin) [Acosta 2008]; L-cysteine (strongly inhibited by cysteine) [Acosta 2008]; leupeptin (the recombinant enzyme shows 32.7% relative activity in the presence of 0.01 mM leupeptin on hydrolysis of L-Leu-7-amido-4-methylcoumarin) [Acosta 2008]; N-alpha-tosyl-L-lysine chlormethyl ketone (the recombinant enzyme shows 28.9% relative activity in the presence of 0.005 mM N-alpha-tosyl-L-lysine chlormethyl ketone on hydrolysis of L-Leu-7-amido-4-methylcoumarin) [Acosta 2008]; pepstatin A (the recombinant enzyme shows 26.1% relative activity in the presence of 1 mM pepstatin A on hydrolysis of L-Leu-7-amido-4-methylcoumarin) [Acosta 2008]; phenylmethylsulfonyl fluoride (the recombinant enzyme shows 24.5% relative activity in the presence of 1 mM phenylmethylsulfonyl fluoride on hydrolysis of L-Leu-7-amido-4-methylcoumarin) [Acosta 2008]
Ki in Fasciola hepatica: 0.000001 mM for bestatin (recombinant enzyme, at 37°C) [Acosta 2008]; 0.000025 mM for L-cysteine (recombinant enzyme, at 37°C) [Acosta 2008]
KM in Fasciola hepatica: 0.038 mM for L-Leu-7-amido-4-methylcoumarin (recombinant enzyme, in 0.1 M glycine buffer, pH 8.5 containing 1 mM MnCl2, at 37°C) [Acosta 2008]; 0.06 mM for L-Thr-7-amido-4-methylcoumarin (recombinant enzyme, in 0.1 M glycine buffer, pH 8.5 containing 1 mM MnCl2, at 37°C) [Acosta 2008]; 0.066 mM for L-Phe-7-amido-4-methylcoumarin (recombinant enzyme, in 0.1 M glycine buffer, pH 8.5 containing 1 mM MnCl2, at 37°C) [Acosta 2008]; 0.077 mM for L-Cys-7-amido-4-methylcoumarin (recombinant enzyme, in 0.1 M glycine buffer, pH 8.5 containing 1 mM MnCl2, at 37°C) [Acosta 2008]; 0.078 mM for L-Arg-7-amido-4-methylcoumarin (recombinant enzyme, in 0.1 M glycine buffer, pH 8.5 containing 1 mM MnCl2, at 37°C) [Acosta 2008]; 0.093 mM for L-Met-7-amido-4-methylcoumarin (recombinant enzyme, in 0.1 M glycine buffer, pH 8.5 containing 1 mM MnCl2, at 37°C) [Acosta 2008]; 0.231 mM for L-Ala-7-amido-4-methylcoumarin (recombinant enzyme, in 0.1 M glycine buffer, pH 8.5 containing 1 mM MnCl2, at 37°C) [Acosta 2008]
kcat in Fasciola hepatica: 16200 s-1 for L-Thr-7-amido-4-methylcoumarin (recombinant enzyme, in 0.1 M glycine buffer, pH 8.5 containing 1mM MnCl2, at 37°C) [Acosta 2008]; 33800 s-1 for L-Phe-7-amido-4-methylcoumarin (recombinant enzyme, in 0.1 M glycine buffer, pH 8.5 containing 1mM MnCl2, at 37°C) [Acosta 2008]; 59900 s-1 for L-Arg-7-amido-4-methylcoumarin (recombinant enzyme, in 0.1 M glycine buffer, pH 8.5 containing 1mM MnCl2, at 37°C) [Acosta 2008]; 192000 s-1 for L-Ala-7-amido-4-methylcoumarin (recombinant enzyme, in 0.1 M glycine buffer, pH 8.5 containing 1mM MnCl2, at 37°C) [Acosta 2008]; 246000 s-1 for L-Leu-7-amido-4-methylcoumarin (recombinant enzyme, in 0.1 M glycine buffer, pH 8.5 containing 1mM MnCl2, at 37°C) [Acosta 2008]; 283200 s-1 for L-Met-7-amido-4-methylcoumarin (recombinant enzyme, in 0.1 M glycine buffer, pH 8.5 containing 1mM MnCl2, at 37°C) [Acosta 2008]; 288100 s-1 for L-Cys-7-amido-4-methylcoumarin (recombinant enzyme, in 0.1 M glycine buffer, pH 8.5 containing 1mM MnCl2, at 37°C) [Acosta 2008]
Specific activity in Fasciola hepatica: 0.0001 µmol/min/mg (recombinant enzyme, using L-Glu-7-amido-4-methylcoumarin as substrate, at 37°C) [Acosta 2008]; 0.0002 µmol/min/mg (native enzyme, using L-Glu-7-amido-4-methylcoumarin as substrate, at 37°C) [Acosta 2008]; 0.0003 µmol/min/mg (native enzyme, using L-Asp-7-amido-4-methylcoumarin as substrate, at 37°C) [Acosta 2008]; 0.0005 µmol/min/mg (native enzyme, using Gly-7-amido-4-methylcoumarin as substrate, at 37°C) [Acosta 2008]; 0.0006 µmol/min/mg (native enzyme, using L-Val-7-amido-4-methylcoumarin as substrate, at 37°C) [Acosta 2008]; 0.0012 µmol/min/mg (recombinant enzyme, using L-Asp-7-amido-4-methylcoumarin as substrate, at 37°C) [Acosta 2008]; 0.0019 µmol/min/mg (native enzyme, using L-Ser-7-amido-4-methylcoumarin as substrate, at 37°C) [Acosta 2008]; 0.0019 µmol/min/mg (recombinant enzyme, using Gly-7-amido-4-methylcoumarin as substrate, at 37°C) [Acosta 2008]; 0.0021 µmol/min/mg (recombinant enzyme, using L-Ser-7-amido-4-methylcoumarin as substrate, at 37°C) [Acosta 2008]; 0.0025 µmol/min/mg (recombinant enzyme, using L-Val-7-amido-4-methylcoumarin as substrate, at 37°C) [Acosta 2008]; 0.0032 µmol/min/mg (native enzyme, using L-Pro-7-amido-4-methylcoumarin as substrate, at 37°C) [Acosta 2008]; 0.0054 µmol/min/mg (native enzyme, using L-Tyr-7-amido-4-methylcoumarin as substrate, at 37°C) [Acosta 2008]; 0.0056 µmol/min/mg (recombinant enzyme, using L-Pro-7-amido-4-methylcoumarin as substrate, at 37°C) [Acosta 2008]; 0.0062 µmol/min/mg (recombinant enzyme, using L-Ile-7-amido-4-methylcoumarin as substrate, at 37°C) [Acosta 2008]; 0.0064 µmol/min/mg (recombinant enzyme, using L-Tyr-7-amido-4-methylcoumarin as substrate, at 37°C) [Acosta 2008]; 0.0068 µmol/min/mg (recombinant enzyme, using L-Phe-7-amido-4-methylcoumarin as substrate, at 37°C) [Acosta 2008]; 0.0075 µmol/min/mg (recombinant enzyme, using L-Ala-7-amido-4-methylcoumarin as substrate, at 37°C) [Acosta 2008]; 0.0083 µmol/min/mg (native enzyme, using L-Ala-7-amido-4-methylcoumarin as substrate, at 37°C) [Acosta 2008]; 0.0093 µmol/min/mg (native enzyme, using L-Ile-7-amido-4-methylcoumarin as substrate, at 37°C) [Acosta 2008]; 0.0141 µmol/min/mg (native enzyme, using L-Phe-7-amido-4-methylcoumarin as substrate, at 37°C) [Acosta 2008]; 0.0253 µmol/min/mg (recombinant enzyme, using L-Met-7-amido-4-methylcoumarin as substrate, at 37°C) [Acosta 2008]; 0.0291 µmol/min/mg (recombinant enzyme, using L-Arg-7-amido-4-methylcoumarin as substrate, at 37°C) [Acosta 2008]
Specific activity in Fasciola hepatica: 0.0355 µmol/min/mg (recombinant enzyme, using L-Thr-7-amido-4-methylcoumarin as substrate, at 37°C) [Acosta 2008]; 0.0657 µmol/min/mg (native enzyme, using L-Met-7-amido-4-methylcoumarin as substrate, at 37°C) [Acosta 2008]; 0.0694 µmol/min/mg (native enzyme, using L-Thr-7-amido-4-methylcoumarin as substrate, at 37°C) [Acosta 2008]; 0.0752 µmol/min/mg (native enzyme, using L-Arg-7-amido-4-methylcoumarin as substrate, at 37°C) [Acosta 2008]; 0.0831 µmol/min/mg (recombinant enzyme, using L-Cys-7-amido-4-methylcoumarin as substrate, at 37°C) [Acosta 2008]; 0.0953 µmol/min/mg (native enzyme, using L-Cys-7-amido-4-methylcoumarin as substrate, at 37°C) [Acosta 2008]; 0.1344 µmol/min/mg (native enzyme, using L-Leu-7-amido-4-methylcoumarin as substrate, at 37°C) [Acosta 2008]; 0.2145 µmol/min/mg (recombinant enzyme, using L-Leu-7-amido-4-methylcoumarin as substrate, at 37°C) [Acosta 2008]
Localisation in Fasciola hepatica: cytosol [Acosta 2008]
Molecular weight in Fasciola hepatica: 67000 Da (recombinant enzyme, SDS-PAGE) [Acosta 2008]
pH optimum in Fasciola hepatica: 8-8.5 [Acosta 2008]
pH range in Fasciola hepatica: 7-9 (optimal activity is observed at pH 8-8.5, exhibiting a rapid decline under mildly acidic (below pH 7) and basic (above pH 9) conditions) [Acosta 2008]
Temperature optimum in Fasciola hepatica: 37 °C (the recombinant enzyme is active at a wide range of temperatures, with two peaks, at 37 and 50°C) [Acosta 2008]; 50 °C (the recombinant enzyme is active at a wide range of temperatures, with two peaks, at 37 and 50°C) [Acosta 2008]
Thermal stability in Fasciola hepatica: 50-60 °C (preheating of recombinant LAP at 50°C produces the maximum specific activity while at higher temperatures (above 60°C) the enzyme results inactivated) [Acosta 2008]
Storage in Fasciola hepatica: -80°C, 3 months, no appreciable loss of activity [Acosta 2008]
Cloning in Fasciola hepatica: expressed in Escherichia coli TOP 10 cells [Acosta 2008]
Purification in Fasciola hepatica: native and recombinant enzymes are purified by Ni-NTA column chromatography, Superdex 200 gel filtration and bestatin-affinity chromatography [Acosta 2008]
Names used in Fasciola hepatica: LAP [Acosta 2008]; leucine aminopeptidase [Acosta 2008]; Leucyl aminopeptidase [Acosta 2008]

References:
[Dick 1970] Dick, A.J.; Matheson, A.T.; Wang, J.H. A ribosomal-bound aminopeptidase in Escherichia coli B: purification and properties (1970), Can. J. Biochem., 48, 1181-1188.
[Reiland 2004] Reiland, V.; Fundoiano-Hershcovitz, Y.; Golan, G.; Gilboa, R.; Shoham, Y.; Shoham, G. Preliminary crystallographic characterization of BSAP, an extracellular aminopeptidase from Bacillus subtilis (2004), Acta Crystallogr. Sect. D, 60, 2371-2376.
[Jankiewicz 2003] Jankiewicz, U.; Bielawski, W. The properties and functions of bacterial aminopeptidases (2003), Acta Microbiol. Pol., 52, 217-231.
[Fundoiano-Hershcovitz 2005] Fundoiano-Hershcovitz, Y.; Rabinovitch, L.; Shulami, S.; Reiland, V.; Shoham, G.; Shoham, Y. The ywad gene from Bacillus subtilis encodes a double-zinc aminopeptidase (2005), FEMS Microbiol. Lett., 243, 157-163.
[Straeter 2004] Straeter, N.; Lipscomb, W.N. Leucine aminopeptidase (2004), Handbook of Metalloproteins (Messerschmidt, A. ; Huber, R. ; Wieghardt, K. ; Palos, T. , eds. ), 3, 199-207.
[Colloms 2004] Colloms, S.D. Leucyl aminopeptidase PepA (2004), Handbook of Proteolytic Enzymes (Barrett, J. ; Rawlings, N. D. ; Woessner, J. F. , eds), 1, 905-910.
[Acosta 2008] Acosta, D.; Cancela, M.; Piacenza, L.; Roche, L.; Carmona, C.; Tort, J.F. Fasciola hepatica leucine aminopeptidase, a promising candidate for vaccination against ruminant fasciolosis (2008), Mol. Biochem. Parasitol., 158, 52-64.
[Bhosale 2010] Bhosale, M.; Pande, S.; Kumar, A.; Kairamkonda, S.; Nandi, D. Characterization of two M17 family members in Escherichia coli, Peptidase A and Peptidase B (2010), Biochem. Biophys. Res. Commun., 395, 76-81.
[Xi 2015a] Xi, H.; Tian, Y.; Zhou, N.; Zhou, Z.; Shen, W. Characterization of an N-glycosylated Bacillus subtilis leucine aminopeptidase expressed in Pichia pastoris (2015), J. Basic Microbiol., 55, 236-246.
[Kishor 2015] Kishor, N.; Guptasarma, P. Direct N-terminal sequencing of polypeptides using a thermostable bacterial aminopeptidase and MALDI-TOF mass spectrometry (2015), Anal. Biochem., 488, 6-8 .
[Xi 2015b] Xi, H.; Tian, Y.; Zhou, N.; Zhou, Z.; Shen, W. Characterization of an N-glycosylated Bacillus subtilis leucine aminopeptidase expressed in Pichia pastoris (2015), J. Basic Microbiol., 55, 236-246 .